# Rho-type GTPase-activating protein 1 (RGA1, UniProt P39083)

Organism: Saccharomyces cerevisiae S288C

## Function
GTPase-activating protein (GAP) for CDC42 and/or RHO1. Negative regulator of the pheromone-response pathway through the STE20 protein kinase; acts at a step between the G-protein and the MAP kinase module. Dominant suppressor of bud emergence defect caused by deletion of IPL2/BEM2. Involved in the control of polarized cell growth and proper bud site selection. - UniProt

## Regulation
Rho-type GTPase-activating protein 1 inhibits (-) Cell division control protein 42